RPL26
Organism: Homo sapiens

Complexes listed under this subunit:
RPL35, RPL26, RPL23A, RPL38, RPL19, PA2G4 [PDB; PDB:6sxo]
RPL35, METAP2, RPL26, RPL23A, RPL38, RPL19 [PDB; PDB:8ony]
RPL4, NAA10, RPL35, RPL28, METAP2, RPL26, RPL23A, RPL38, RPL19, RPL6, NAA15 [PDB; PDB:9fpz]
IGF2BP1 complex: SYNCRIP, STAU1, RPL26, RPS6, YBX1, HNRNPU, DHX9, ELAVL1, IGF2BP1 [CORUM; PMID 19029303]
Parvulin-associated pre-rRNP complex: PES1, NOP56, DHX15, RSL1D1, DRC4, FN1, RPLP0, TUBB, DDX5, RPL7, NUCLEOLIN, CDK11B, FBL, RPS4Y1, RPS3, RPL13, EEF1G, RPL10, RPL4, RPL3, RPL13A, NOP2, RPL21, RPS9, RPL14, RRP1, RPS3A, RPL26, RPL15, RPS8, RPL7A, RPS4X, RPS6, RPL10A, RPL8, TUBA1B, RPL19, RPL18A, RPL6, CEBPZ, RPL18, GNL2, BOP1, RRP1B, RRS1, FTSJ3, RPS4Y2, DDX17, DDX27, EBNA1BP2, MYBBP1A, MND1, NIFK, GTPBP4, WDR12, DDX24, RPF2, DDX21, DDX18, RBM28, DDX56, MRTO4, TPX2, RPL26L1, PIN4, NOP58 [Compleat; PMID 11960984]